MNXR166182: 1-alkyl-2-acetylglycerol O-acyltransferase

Reaction: CoA + a 1-O-alkyl-2-acetyl-3-acyl-sn-glycerol = an acyl-CoA + a 1-O-alkyl-2-acetyl-sn-glycerol
Not balanced or not checked.
Compounds:
- CoA (MNXM727276; chebi:57287), C21H32N7O16P3S, charge -4, SMILES CC(C)(COP(=O)([O-])OP(=O)([O-])OC[C@H]1O[C@@H](N2C=NC3=C2N=CN=C3N)[C@H](O)[C@@H]1OP(=O)([O-])[O-])[C@@H](O)C(=O)NCCC(=O)NCCS
- a 1-O-alkyl-2-acetyl-3-acyl-sn-glycerol (MNXM739310; chebi:17473), C6H8O5*2, charge 0, SMILES [*]OC[C@H](COC([*])=O)OC(C)=O
- an acyl-CoA (MNXM729257; chebi:58342), C22H31N7O17P3S*, charge -4, SMILES [*]C(=O)SCCNC(=O)CCNC(=O)[C@H](O)C(C)(C)COP(=O)([O-])OP(=O)([O-])OC[C@H]1O[C@@H](N2C=NC3=C2N=CN=C3N)[C@H](O)[C@@H]1OP(=O)([O-])[O-]
- a 1-O-alkyl-2-acetyl-sn-glycerol (MNXM730083; chebi:16291), C5H9O4*, charge 0, SMILES [*]OC[C@H](CO)OC(C)=O
EC numbers: 2.3.1.125 (1-alkyl-2-acetylglycerol O-acyltransferase)

The same reaction in each source database:
- Rhea 21996: a 1-O-alkyl-2-acetyl-sn-glycerol + an acyl-CoA = a 1-O-alkyl-2-acetyl-3-acyl-sn-glycerol + CoA
